# Gly-tRNA(Gly)
Type: small molecule
Organism: Homo sapiens
Identifier: CHEBI:29156

Curated causal relations that act on it:
- GARS1 (Glycine--tRNA ligase) up-regulates the quantity of Gly-tRNA(Gly) (small molecule) by chemical modification.
  Evidence (PMID 24898252; Homo sapiens): Aminoacyl-tRNA synthetases are an ancient enzyme family that specifically charges tRNA molecules with cognate amino acids for protein synthesis. Glycyl- tRNA synthetase (GlyRS) is one of the most intriguing aminoacyl-tRNA synthetases due to its divergent quaternary structure and abnormal charging properties. . In this study we report crystal structures of wild type and mutant hGlyRS in complex with tRNA and with small substrates and describe the molecular details of enzymatic recognition of the key tRNA identity elements in the acceptor stem and the anticodon loop.
- glycine (small molecule) up-regulates the quantity of Gly-tRNA(Gly) (small molecule) as its precursor.
  Evidence (PMID 24898252; Homo sapiens): Aminoacyl-tRNA synthetases are an ancient enzyme family that specifically charges tRNA molecules with cognate amino acids for protein synthesis. Glycyl- tRNA synthetase (GlyRS) is one of the most intriguing aminoacyl-tRNA synthetases due to its divergent quaternary structure and abnormal charging properties. . In this study we report crystal structures of wild type and mutant hGlyRS in complex with tRNA and with small substrates and describe the molecular details of enzymatic recognition of the key tRNA identity elements in the acceptor stem and the anticodon loop.
- tRNA(Gly) (small molecule) up-regulates the quantity of Gly-tRNA(Gly) (small molecule) as its precursor.
  Evidence (PMID 24898252; Homo sapiens): Aminoacyl-tRNA synthetases are an ancient enzyme family that specifically charges tRNA molecules with cognate amino acids for protein synthesis. Glycyl- tRNA synthetase (GlyRS) is one of the most intriguing aminoacyl-tRNA synthetases due to its divergent quaternary structure and abnormal charging properties. . In this study we report crystal structures of wild type and mutant hGlyRS in complex with tRNA and with small substrates and describe the molecular details of enzymatic recognition of the key tRNA identity elements in the acceptor stem and the anticodon loop.
- EEF1A1 (Elongation factor 1-alpha 1) up-regulates Gly-tRNA(Gly) (small molecule) by relocalization.
  Evidence (PMID 23699257; Homo sapiens): During protein synthesis, eEF1A binds to and delivers aminoacylated tRNAs (aa-tRNAs) to the elongating ribosome (Fig. 1). GTP bound to eEF1A is hydrolyzed upon codon-anticodon match between an aa-tRNA in the A site of the ribosome and mRNA bound to the ribosome.
- EEF1A1P5 (Putative elongation factor 1-alpha-like 3) up-regulates Gly-tRNA(Gly) (small molecule) by relocalization.
  Evidence (PMID 23699257; Homo sapiens): During protein synthesis, eEF1A binds to and delivers aminoacylated tRNAs (aa-tRNAs) to the elongating ribosome (Fig. 1). GTP bound to eEF1A is hydrolyzed upon codon-anticodon match between an aa-tRNA in the A site of the ribosome and mRNA bound to the ribosome.
- EEF1A2 (Elongation factor 1-alpha 2) up-regulates Gly-tRNA(Gly) (small molecule) by relocalization.
  Evidence (PMID 23699257; Homo sapiens): During protein synthesis, eEF1A binds to and delivers aminoacylated tRNAs (aa-tRNAs) to the elongating ribosome (Fig. 1). GTP bound to eEF1A is hydrolyzed upon codon-anticodon match between an aa-tRNA in the A site of the ribosome and mRNA bound to the ribosome.